Pathway: ubiquinone biosynthesis
Organism: Aliivibrio fischeri (strain MJ11) (Vibrio fischeri)

Class: Cofactor biosynthesis

Member: 4-hydroxybenzoate octaprenyltransferase, gene ubiA (VFMJ11_2568), UniProt B5FCB4, EC 2.5.1.39
  all-trans-octaprenyl diphosphate + 4-hydroxybenzoate = 4-hydroxy-3-(all-trans-octaprenyl)benzoate + diphosphate [RHEA:27782]
  Cofactors: Mg(2+)
  Location: Cell inner membrane; Multi-pass membrane protein
  Evidence for the pathway: by sequence model
Member: Ubiquinone biosynthesis O-methyltransferase, gene ubiG (VFMJ11_1282), UniProt B5FDT8, EC 2.1.1.222, 2.1.1.64
  a 3-demethylubiquinol + S-adenosyl-L-methionine = a ubiquinol + S-adenosyl-L-homocysteine + H(+) [RHEA:44380]
  a 3-(all-trans-polyprenyl)benzene-1,2-diol + S-adenosyl-L-methionine = a 2-methoxy-6-(all-trans-polyprenyl)phenol + S-adenosyl-L-homocysteine + H(+) [RHEA:31411]
  Evidence for the pathway: by sequence model
Regulator: Probable protein kinase UbiB, gene ubiB (VFMJ11_0047), UniProt B5FF80, EC 2.7.-.-
  Location: Cell inner membrane; Single-pass membrane protein
  Function: Is probably a protein kinase regulator of UbiI activity which is involved in aerobic coenzyme Q (ubiquinone) biosynthesis.
